Organism: Azotobacter vinelandii (strain DJ / ATCC BAA-1303)

Sub-pathway: sn-glycerol 3-phosphate from glycerol
Step 1 of 1: Glycerol kinase, gene glpK (Avin_45710), UniProt C1DHV0, EC 2.7.1.30
  glycerol + ATP = sn-glycerol 3-phosphate + ADP + H(+) [RHEA:21644]
  Regulation: Inhibited by fructose 1,6-bisphosphate (FBP).
  Evidence for the pathway: by sequence model

Pathway: glycerol degradation via glycerol kinase pathway (polyol metabolism) in Azotobacter vinelandii (strain DJ / ATCC BAA-1303).
